npy7r (ZFIN:ZDB-GENE-040924-9)
GO-CAM causal activity model. Organism: Danio rerio.

Annotated activities:
- npy7r has G protein-coupled receptor activity [PMID 14743318]
- npy7r acts causally upstream of or within neuropeptide signaling pathway [PMID 14743318]
- npy7r has neuropeptide binding [PMID 23508731]
Other statements:
- npy7r (located in membrane) [PMID 14743318]